Organism: Pseudomonas aeruginosa PAO1
Location: Cytoplasmic
General function: response to stimulus, negative regulation of proteolysis, negative regulation of lipid biosynthetic process, positive regulation of transcription regulatory region DNA binding, negative regulation of transcription, DNA-templated, positive regulation of cellular respiration
Specific function: RNA polymerase binding, zinc ion binding

Protein: suppressor protein DksA (dksA, PA4723)